A KEGG ortholog group

Pathways
- Autophagy - animal (map04140)
- Pathways of neurodegeneration - multiple diseases (map05022)

Functional classification
- KEGG Orthology (KO) > Brite Hierarchies > Protein families: metabolism > Protein phosphatases and associated proteins
- KEGG Orthology (KO) > Brite Hierarchies > Protein families: genetic information processing > Membrane trafficking
- KEGG Orthology (KO) > Brite Hierarchies > Protein families: genetic information processing > Mitochondrial biogenesis
- Protein phosphatases and associated proteins > Protein serine/threonine phosphatases > Phosphoprotein phosphatases (PPPs) > Protein phosphatase-1 > PP1-interacting proteins (PIPs)
- Membrane trafficking > Autophagy > Other autophagy associated proteins > Others
- Mitochondrial biogenesis > Mitochondrial quality control factors > Mitophagy factors > Other mitophagy factors

Name of this ortholog: zinc finger FYVE domain-containing protein 1
KEGG ortholog K17603
Symbol: ZFYVE1

Genes in model organisms
- Homo sapiens (human): ZFYVE1
- Mus musculus (house mouse): Zfyve1
- Rattus norvegicus (rat): Zfyve1
- Danio rerio (zebrafish): zfyve1, si:ch211-11n16.2

References
- Cheung PC et al. Characterization of a novel phosphatidylinositol 3-phosphate-binding protein containing two FYVE fingers in tandem that is targeted to the Golgi. Biochem J 355:113-21 (2001) doi:10.1042/bj3550113
